Organism: Homo sapiens
Location: Cytoplasm; Peripheral membrane protein; Membrane; Cell projection; Cell projection; filopodium; ruffle
General function: Involved in cytoskeletal adaptor activity
Specific function: Adapter protein that links membrane-bound small G- proteins to cytoplasmic effector proteins. Necessary for CDC42- mediated reorganization of the actin cytoskeleton and for RAC1- mediated membrane ruffling. Involved in the regulation of the actin cytoskeleton by WASF family members and the Arp2/3 complex. Plays a role in neurite growth. Acts syngeristically with ENAH to promote filipodia formation
Domains: SH3_2 (PF07653), IMD (PF08397)

## Associated metabolites
Guanosine triphosphate

## Gene Ontology
Function: protein domain specific binding; cytoskeletal protein binding; sh3 domain binding; cytoskeletal adaptor activity; binding; protein binding
Process: cell projection assembly; microspike assembly; filopodium assembly; cell projection organization; signal transduction; regulation of cellular process; regulation of biological process; biological regulation; cellular process

## References
PMID 15489334, PMID 15592455, PMID 18669648, PMID 19413330, PMID 19534553, PMID 17389395, PMID 19007248, PMID 11130076, PMID 10343108, PMID 10332026, PMID 12884081, PMID 11696321, PMID 11157984, PMID 12504591, PMID 15289329, PMID 14752106, PMID 15635447

Protein: Brain-specific angiogenesis inhibitor 1-associated protein 2 (gene BAIAP2, UniProt Q9UQB8, HMDBP08316, locus 17q25); also called BAI-associated protein 2, BAI1-associated protein 2, FLAF3, Fas ligand-associated factor 3, IRS-58, IRSp53, IRSp53/58, Insulin receptor substrate p53, Insulin receptor substrate p53/p58, Insulin receptor substrate protein of 53 kDa, Protein BAP2